Regulator: PXN
Type: protein
Organism: Homo sapiens
Identifier: P49023
Protein name: Paxillin

Targets:
1. PXN up-regulates the activity of BCAR1 (indirect); regulator modified by phosphorylation:Tyr88. PMID 27447856
2. PXN up-regulates Cell_migration (phenotype) (indirect). PMID 18650496
3. PXN up-regulates ILK by binding. PMID 11304546
4. PXN up-regulates the activity of IPP complex (complex) by relocalization. PMID 16493410